starch degradation II

10 reactions in ModelSEED biochemistry, ordered through shared intermediates.

1. glycogen alpha-1,6-glucanohydrolase (rxn17983): H2O => Maltose. EC 3.2.1.-, 3.2.1.2, 3.2.1.68; dG'0 -131.4 +/- 1.8 kcal/mol (dGPredictor)
2. RXN-12203.c (rxn22524): H2O + ATP + Starch <=> Phosphate + AMP + 6-Phosphogluco-Amylopectins. EC 2.7.9.4
3. RXN-12204.c (rxn22526): H2O + ATP + 6-Phosphogluco-Amylopectins <=> Phosphate + AMP + 6-Phosphoglc-3-Phosphoglc-Amylopectins. EC 2.7.9.5
4. RXN-12277.c (rxn22738): H2O + 6-Phosphoglc-3-Phosphoglc-Amylopectins <=> Phosphate + CPD-13198. EC 3.1.3.-
5. RXN-12278.c (rxn22739): H2O + CPD-13198 <=> Maltose + Amylopectin. EC 3.2.1.-
6. RXN-12391.c (rxn22859): D-Glucose => Amylotriose. EC 2.4.1.25
7. unnamed reaction (rxn41218): D-Glucose => Amylotriose
8. RXN-12276.c (rxn22737): H2O + 6-Phosphogluco-Amylopectins <=> Phosphate + CPD-13198. EC 3.1.3.-
9. RXN-12279.c (rxn22741): H2O + CPD-13198 <=> Maltose + Branched-Unphos-Amylopectin-Tails. EC 3.2.1.-
10. RXN-12280.c (rxn22743): H2O + Branched-Unphos-Amylopectin-Tails <=> Amylopectin + Linear-Malto-Oligosaccharides. EC 3.2.1.68

Classes: Starch Degradation; Polysaccharide Degradation; Polymeric Compound Degradation; Carbohydrate Degradation; Degradation/Utilization/Assimilation